Reaction: H+ + NADPH + O2 + 4-Hydroxybenzaldehyde <-> Unknown + H2O + NADP+ (SABIO-RK)
MetaNetX Reaction: MNXR131234

Pseudomonas fluorescens: 4-hydroxyacetophenone monooxygenase (EC 1.14.13.84), hapE (Q93TJ5). Source: 4-Hydroxyacetophenone monooxygenase from Pseudomonas fluorescens ACB. A novel flavoprotein catalyzing Baeyer-Villiger oxidation of aromatic compounds (PMID 11322873).
  H+ + NADPH + 4-Hydroxybenzaldehyde + O2 => Unknown + NADP+ + H2O; cofactor FAD; pH 8, 30 °C; concentration(unknown compound) 5e-08 to 1e-07 M, kcat/Km(4-Hydroxybenzaldehyde) 7.5e+04 M^-1 s^-1, concentration(NADPH) 0.00025 M, Km(4-Hydroxybenzaldehyde) 0.000101 ± 1.6e-05 M, kcat 7.6 ± 0.3 s^-1